MNXR102402: Phosphatidylcholine flippase

Reaction: H(+) [side 1] + ADP [side 1] + Phosphatidylcholine [side 1] + phosphate [side 1] = ATP [side 1] + Phosphatidylcholine [side 2] + H2O [side 1]
Mass and charge balanced. Transport between compartments.
Compounds:
- H(+) (MNXM1; mnx:PROTON), H, charge 1, SMILES [H+]
- ADP (MNXM40333; chebi:456216), C10H12N5O10P2, charge -3, SMILES NC1=NC=NC2=C1N=CN2[C@@H]1O[C@H](COP(=O)([O-])OP(=O)([O-])[O-])[C@@H](O)[C@H]1O
- Phosphatidylcholine (MNXM726694; biggM:pchol_cho), C10H18NO8P*2, charge 0, SMILES [*]C(=O)OCC(COP(=O)([O-])OCC[N+](C)(C)C)OC([*])=O
- phosphate (MNXM9; chebi:43474), HO4P, charge -2, SMILES [H]OP(=O)([O-])[O-]
- ATP (MNXM3; chebi:30616), C10H12N5O13P3, charge -4, SMILES NC1=NC=NC2=C1N=CN2[C@@H]1O[C@H](COP(=O)([O-])OP(=O)([O-])OP(=O)([O-])[O-])[C@@H](O)[C@H]1O
- H2O (WATER; mnx:WATER), H2O, charge 0, SMILES [H]O[H]

The same reaction in each source database:
- BiGG PCFLOPm_cho (Phosphatidylcholine flippase): ADP C10H12N5O10P2 [cytosol] + H+ [cytosol] + Phosphate [cytosol] + Phosphatidylcholine [cytosol] = ATP C10H12N5O13P3 [cytosol] + H2O H2O [cytosol] + Phosphatidylcholine [mitochondrion]
